Organism: Homo sapiens
Assembly: Heterododecamer

Components:
- SYNE2 (Nesprin-2, UniProt Q8WXH0), 6 copies
- SUN2 (SUN domain-containing protein 2, UniProt Q9UH99), 6 copies

PDB structures: 4fi9, 4DXS
Evidence: physical interaction evidence used in manual assertion (ECO:0000353); intact:EBI-6163172
References: PMID 33393904, PMID 22632968

Complex: LINC complex, SUN2-SYNE2 variant
Complex Portal accession: CPX-7669
Also called: SUN2-KASH2 complex; SUN2-Nesperin-2 complex; Linker of Nucleoskeleton and Cytoskeleton complex

Forms immediately below the outer nuclear membrane and traverses the nuclear envelope to mechanically couple cytoskeletal and nuclear components across the nuclear envelope, allowing the transmission of force. Links the nuclear lumen to cytoplasmic microtubules during meiosis with SYNE2 interacting with the actin cytoskeleton via N-terminal actin binding domains.

Properties: Forms a 6:6 complex in which two constituent 3:3 complexes, two SUN trimers and three KASH dimers, are joined by a hinge formed by SUN's trimeric C-terminal heads interacting head-to-head..SUN proteins cross the approximately 50 nm peri-nuclear space and the inner nuclear membrane, enabling their N-termini to bind to nuclear structures. KASH domain proteins cross the outer nuclear membrane and have large cytoplasmic extensions to enable their N-termini to bind to the cytoskeleton. Higher order assemblies allow the formation of a branched LINC complex network

Gene Ontology: meiotic nuclear membrane microtubule tethering complex (GO:0034993); cytoskeleton-nuclear membrane anchor activity (GO:0140444)